CUX1: pathway-derived functional interactions
Reactome functional interaction network. Organism: Homo sapiens.

CUX1 acts on [catalysis] STAT5A, STAT5B.
CUX1 is acted on by [activation] RAB33B.
CUX1 is acted on by [expression control] ZBTB7A.
CUX1 is functionally linked, without direction, to [same complex, shared input] BET1L, COG1, COG2, COG3, COG4, COG5, COG6, COG7, COG8, GOLGA5, GOLIM4, GOSR1, PIK3CA, PIK3R1, PLCG1, STX5, YKT6.